L-rhamnose degradation in Escherichia coli O45:K1 (strain S88 / ExPEC)

Class: Carbohydrate degradation

Sub-pathway: glycerone phosphate from L-rhamnose
Step 1 of 3: L-rhamnose isomerase, gene rhaA (ECS88_4350), UniProt B7MI35, EC 5.3.1.14
  L-rhamnopyranose = L-rhamnulose [RHEA:23160]
  Cofactors: Mn(2+)
  Location: Cytoplasm
  Function: Catalyzes the interconversion of L-rhamnose and L-rhamnulose.
  Evidence for the pathway: by sequence model
Step 2 of 3: Rhamnulokinase, gene rhaB (ECS88_4351), UniProt B7MI36, EC 2.7.1.5
  L-rhamnulose + ATP = L-rhamnulose 1-phosphate + ADP + H(+) [RHEA:20117]
  Cofactors: Mg(2+)
  Function: Involved in the catabolism of L-rhamnose (6-deoxy-L-mannose). Catalyzes the transfer of the gamma-phosphate group from ATP to the 1-hydroxyl group of L-rhamnulose to yield L-rhamnulose 1-phosphate.
  Evidence for the pathway: by sequence model
Step 3 of 3: Rhamnulose-1-phosphate aldolase, gene rhaD (ECS88_4349), UniProt B7MI34, EC 4.1.2.19
  L-rhamnulose 1-phosphate = (S)-lactaldehyde + dihydroxyacetone phosphate [RHEA:19689]
  Cofactors: Zn(2+)
  Location: Cytoplasm
  Function: Catalyzes the reversible cleavage of L-rhamnulose-1-phosphate to dihydroxyacetone phosphate (DHAP) and L-lactaldehyde.
  Evidence for the pathway: by sequence model
